# hsa-miR-298

Organism: Homo sapiens
Source: miRTarBase
Content: experimentally tested microRNA to target interactions; genes are those of the organism named

Repressed targets with strong evidence (6):
- BACE1 (beta-secretase 1): Luciferase reporter assay; Luciferase reporter assay, Other; PMID 18642050, 18986979
- BAX (BCL2 associated X, apoptosis regulator): Luciferase reporter assay, qRT-PCR, Western blot (site 5'UGACUUGAUUAGUGCCUUCUGCC3'); PMID 26064232
- CDKN1A (cyclin dependent kinase inhibitor 1A): qRT-PCR, Luciferase reporter assay, Western blot; PMID 20190813
- IL6 (interleukin 6): Luciferase reporter assay, qRT-PCR, ELISA; PMID 32353008
- NOD1 (nucleotide binding oligomerization domain containing 1): Luciferase reporter assay, qRT-PCR, ELISA; PMID 32353008
- NOD2 (nucleotide binding oligomerization domain containing 2): Luciferase reporter assay, qRT-PCR, ELISA; PMID 32353008

Weak evidence from HITS-CLIP, PMID 19536157 (3):
DCC, RCC2, ZNF706

Weak evidence from HITS-CLIP, PMID 22927820 (1):
- EIF2AK2 (eukaryotic translation initiation factor 2 alpha kinase 2)

Weak evidence from HITS-CLIP, PMID 23313552 (13):
SRD5A1 UQCR11 B4GALT7 KRR1 GLUL QDPR HJURP CD300LG RPF2 NCMAP TFDP2 TMEM216 OR51E2

Weak evidence from HITS-CLIP, PMID 23706177 (2):
MAPK1IP1L PLEKHB2

Weak evidence from HITS-CLIP, PMID 23824327 (4):
AKIRIN1, GGA2, MAP1B, SUGT1

Weak evidence from HITS-CLIP, PMID 27418678 (3):
BDH1, ZNF284, TMEM178B

Weak evidence from PAR-CLIP, PMID 20371350 (11):
- SRRM4 (serine/arginine repetitive matrix 4)
- LLPH (LLP homolog, long-term synaptic facilitation factor)
- CCNY (cyclin Y)
- CDV3 (CDV3 homolog)
- ST3GAL5 (ST3 beta-galactoside alpha-2,3-sialyltransferase 5)
- DCUN1D3 (defective in cullin neddylation 1 domain containing 3)
- ZDHHC7 (zDHHC palmitoyltransferase 7)
- RAB3IP (RAB3A interacting protein)
- DYRK1A (dual specificity tyrosine phosphorylation regulated kinase 1A)
- ARHGDIA (Rho GDP dissociation inhibitor alpha)
- KCNJ15 (potassium inwardly rectifying channel subfamily J member 15)

Weak evidence from PAR-CLIP, PMID 21572407 (17):
- MBD4 (methyl-CpG binding domain 4, DNA glycosylase)
- ZNF490 (zinc finger protein 490)
- HOXD13 (homeobox D13)
- CRK (CRK proto-oncogene, adaptor protein)
- CLIP4 (CAP-Gly domain containing linker protein family member 4)
- DCTPP1 (dCTP pyrophosphatase 1)
- CSDE1 (cold shock domain containing E1)
- ZNF681 (zinc finger protein 681)
- APP (amyloid beta precursor protein)
- ZBTB10 (zinc finger and BTB domain containing 10)
- RALGAPB (Ral GTPase activating protein non-catalytic subunit beta)
- PAK2 (p21 (RAC1) activated kinase 2)
- VPS37A (VPS37A subunit of ESCRT-I)
- GOSR1 (golgi SNAP receptor complex member 1)
- ASB16 (ankyrin repeat and SOCS box containing 16)
- FBXO28 (F-box protein 28)
- COXFA4L3 (cytochrome c oxidase associated subunit FA4L3)

Weak evidence from PAR-CLIP, PMID 22012620 (13):
ESYT2, GABRB3, HIVEP2, IRF2, MIER1, MLEC, RAB8B, RBM47, SLC8A3, UHMK1, USP1, YOD1, ZNF71

Weak evidence from PAR-CLIP, PMID 22100165 (4):
- ARK2C (arkadia (RNF111) C-terminal like ring finger ubiquitin ligase 2C)
- LIMD2 (LIM domain containing 2)
- LINC00598 (long independently transcribed non-coding RNA 598)
- ZNF431 (zinc finger protein 431)

Weak evidence from PAR-CLIP, PMID 22291592 (2):
- ANKRD65 (ankyrin repeat domain 65)
- TNFAIP2 (TNF alpha induced protein 2)

Weak evidence from PAR-CLIP, PMID 23446348 (13):
PDGFRA, G3BP2, POFUT1, SLPI, CREBRF, TOMM5, ELF4, CMBL, ID2, PHF12, BUB1, ENPP6, DCTN6

Weak evidence from PAR-CLIP, PMID 23592263 (40):
AK2, AKAP5, APOLD1, BBX, CCND1, CCSER2, COMMD5, DHODH, DNAL1, DUSP2, FADS6, GLO1, GPR35, HAP1, KLHL28, MORN4, MPLKIP, NECAB3, NPY4R, NUP155, PIGP, PPP1R11, PTPRF, RDH13, RIMOC1,
RNF185, RXRB, SIGLEC14, SPTY2D1, TAF8, TMEM209, TMPRSS5, TSPAN6, UBTF, WDTC1, XKR4, XPNPEP3, ZNF138, ZNF394, ZNF589

Weak evidence from PAR-CLIP, PMID 24398324 (4):
DNAJB9, NSD1, SKIL, ZNF442

Weak evidence from PAR-CLIP, PMID 26701625 (11):
- ADD1 (adducin 1)
- BCL2L1 (BCL2 like 1)
- EHD2 (EH domain containing 2)
- ELK4 (ETS transcription factor ELK4)
- EREG (epiregulin)
- GDI1 (GDP dissociation inhibitor 1)
- P4HB (prolyl 4-hydroxylase subunit beta)
- PHLDB2 (pleckstrin homology like domain family B member 2)
- PLCG1 (phospholipase C gamma 1)
- RAB5C (RAB5C, member RAS oncogene family)
- RALBP1 (ralA binding protein 1)

Weak evidence from PAR-CLIP, PMID 27292025 (21):
MSMO1, RTL8C, MYBL2, PTCD2, SSR1, GRB10, NUP205, DUSP8, DTWD2, EIF4EBP2, PPM1K, MTPAP, KLF2, LINC03040, CD9, COX8A, TRPV1, SRRD, TMPRSS4, TXNIP, BCL10
